Reduction, Testosterone synthesis by ovarian theca cells leads to Reduction, 17beta-estradiol synthesis by ovarian granulosa cells
Key event relationship 302, AOP-Wiki
Upstream event: Reduction, Testosterone synthesis by ovarian theca cells
Downstream event: Reduction, 17beta-estradiol synthesis by ovarian granulosa cells

Taxa (evidence): fathead minnow (moderate), Fundulus heteroclitus (moderate)
Life stages: Adult, reproductively mature (moderate)
Sex: Unspecific

Part of:
- Androgen receptor agonism leading to reproductive dysfunction (in repeat-spawning fish) (AOP 23)

Description:
Figure 1. Overview of steroid biosynthesis pathway. Note, testosterone is converted to 17ß-estradiol through aromatization catalyzed by cyp19 (aromatase).

Biological plausibility:
Theca cell-derived androgens (e.g., testosterone, androstenedione) are precursors for estrogen (e.g., 17β-estradiol, estrone) synthesis. Androgens secreted from the theca cells are aromatized to estrogens in the ovarian granulosa cells (Norris 2007; Senthilkumaran et al. 2004). Consequently, reductions in theca cell testosterone synthesis can be expected to reduce the rate of estradiol synthesis by the ovarian granulosa cells (Payne and Hales 2004; Miller 1988; Nagahama et al. 1993).

Empirical evidence:
- Ex vivo T production by ovary tissue collected from female fathead minnows exposed in vivo to 33 or 472 ng 17β-trenbolone/L was significantly reduced after 24 or 48 h of exposure (Ekman et al. 2011). Reductions in ex vivo T production preceded significant reductions in ex vivo E2 production.
- Ketoconazole is a fungicide thought to inhibit CYP11A and CYP17 (both involved in theca cell androgen production) with greater potency than it inhibits CYP19 (aromatase) (Villeneuve et al. 2007). Ex vivo E2 and T production were significantly reduced following exposure to 30 or 300 μg ketoconazole/L (Ankley et al. 2012).

Uncertainties and inconsistencies:
No significant inconsistencies identified to date. However, the literature review on this topic has not been comprehensive.

Quantitative understanding:
At present we are unaware of any well established quantitative relationships between ex vivo T production (as an indirect measure of theca cell T synthesis) and ex vivo E2 production (as an indirect measure of granulosa cell E2 synthesis). There are considerable data available which might support the development of such a relationship. Additionally, there are a number of existing mathematical/computational models of ovarian steroidogenesis that may be adaptable to support a quantitative understanding of this linkage (Breen et al. 2007; Shoemaker et al. 2010; Quignot and Bois 2013).

Taxonomic applicability:
Enzymes required for testosterone and 17ß-estradiol synthesis are only found in vertebrates and amphioxus (Markov et al. 2009; Baker 2011). They are not present in invertebrates. Consequently, this KER is not applicable to invertebrates.

References:
-
Ankley GT, Cavallin JE, Durhan EJ, Jensen KM, Kahl MD, Makynen EA, et al. 2012. A time-course analysis of effects of the steroidogenesis inhibitor ketoconazole on components of the hypothalamic-pituitary-gonadal axis of fathead minnows. Aquatic toxicology 114-115: 88-95.
- Baker ME. 2011. Origin and diversification of steroids: Co-evolution of enzymes and nuclear receptors. Mol Cell Endocrinol 334: 14-20.
- Breen MS, Villeneuve DL, Breen M, Ankley GT, Conolly RB. 2007. Mechanistic computational model of ovarian steroidogenesis to predict biochemical responses to endocrine active compounds. Annals of biomedical engineering 35(6): 970-981.
- Ekman DR, Villeneuve DL, Teng Q, Ralston-Hooper KJ, Martinovic-Weigelt D, Kahl MD, et al. 2011. Use of gene expression, biochemical and metabolite profiles to enhance exposure and effects assessment of the model androgen 17beta-trenbolone in fish. Environmental toxicology and chemistry / SETAC 30(2): 319-329.
- Markov GV, Tavares R, Dauphin-Villemant C, Demeneix BA, Baker ME, Laudet V. Independent elaboration of steroid hormone signaling pathways in metazoans. Proc Natl Acad Sci U S A. 2009 Jul 21;106(29):11913-8. doi: 10.1073/pnas.0812138106.
- Miller WL. 1988. Molecular biology of steroid hormone synthesis. Endocrine reviews 9(3): 295-318.
- Nagahama Y, Yoshikumi M, Yamashita M, Sakai N, Tanaka M. 1993. Molecular endocrinology of oocyte growth and maturation in fish. Fish Physiology and Biochemistry 11: 3-14.
- Norris DO. 2007. Vertebrate Endocrinology. Fourth ed. New York: Academic Press.
- Payne AH, Hales DB. 2004. Overview of steroidogenic enzymes in the pathway from cholesterol to active steroid hormones. Endocrine reviews 25(6): 947-970.
- Quignot N, Bois FY. 2013. A computational model to predict rat ovarian steroid secretion from in vitro experiments with endocrine disruptors. PloS one 8(1): e53891.
- Senthilkumaran B, Yoshikuni M, Nagahama Y. A shift in steroidogenesis occurring in ovarian follicles prior to oocyte maturation. Mol Cell Endocrinol. 2004 Feb 27;215(1-2):11-8.
- Shoemaker JE, Gayen K, Garcia-Reyero N, Perkins EJ, Villeneuve DL, Liu L, et al. 2010. Fathead minnow steroidogenesis: in silico analyses reveals tradeoffs between nominal target efficacy and robustness to cross-talk. BMC systems biology 4: 89.
- Villeneuve DL, Ankley GT, Makynen EA, Blake LS, Greene KJ, Higley EB, et al. 2007. Comparison of fathead minnow ovary explant and H295R cell-based steroidogenesis assays for identifying endocrine-active chemicals. Ecotoxicol Environ Saf 68(1): 20-32.